Organism: Salmonella schwarzengrund (strain CVM19633)

Sub-pathway: D-ribose 5-phosphate from beta-D-ribopyranose
Step 1 of 2: D-ribose pyranase, gene rbsD (SeSA_A4093), UniProt B4TN49, EC 5.4.99.62
  beta-D-ribopyranose = beta-D-ribofuranose [RHEA:25432]
  Location: Cytoplasm
  Function: Catalyzes the interconversion of beta-pyran and beta-furan forms of D-ribose.
  Evidence for the pathway: by sequence model

Pathway: D-ribose degradation (carbohydrate metabolism) in Salmonella schwarzengrund (strain CVM19633).
